Curated chemical-gene interactions, Comparative Toxicogenomics Database
Organism: Mus musculus

The compound analog results in increased phosphorylation of protein:
- Akt1 (PMID 25239868)

The compound analog results in increased expression of mRNA:
- Hmox1 (PMID 25239868)

The compound analog results in increased expression of protein:
- Hmox1 (PMID 25239868)

The compound analog affects the localization of protein:
- Nfe2l2 (PMID 25239868)

The compound results in decreased activity of protein:
- Nos2 (PMID 20433811)

The compound results in increased activity of protein:
- Nqo1 (PMID 20433811)

Interactions in context:
- 2-(4-morpholinyl)-8-phenyl-4H-1-benzopyran-4-one inhibits the reaction [the compound analog results in increased expression of HMOX1 mRNA] (PMID 25239868)
- 2-(4-morpholinyl)-8-phenyl-4H-1-benzopyran-4-one inhibits the reaction [the compound analog results in increased expression of HMOX1 protein] (PMID 25239868)
- Cycloheximide inhibits the reaction [the compound analog results in increased expression of HMOX1 protein] (PMID 25239868)
- Dactinomycin inhibits the reaction [the compound analog results in increased expression of HMOX1 protein] (PMID 25239868)
- NFE2L2 mutant form inhibits the reaction [the compound analog results in increased expression of HMOX1 protein] (PMID 25239868)
- the compound inhibits the reaction [Lipopolysaccharides results in increased expression of IL6 protein] (PMID 25239868)
- 2-(4-morpholinyl)-8-phenyl-4H-1-benzopyran-4-one inhibits the reaction [the compound analog affects the localization of NFE2L2 protein] (PMID 25239868)
- the compound inhibits the reaction [Lipopolysaccharides results in increased expression of NOS2 mRNA] (PMID 25239868)
- the compound inhibits the reaction [Lipopolysaccharides results in increased expression of NOS2 protein] (PMID 25239868)
- the compound inhibits the reaction [Lipopolysaccharides results in increased expression of PTGS2 mRNA] (PMID 25239868)
- the compound inhibits the reaction [Lipopolysaccharides results in increased expression of PTGS2 protein] (PMID 25239868)
- the compound inhibits the reaction [Lipopolysaccharides results in increased expression of TNF protein] (PMID 25239868)

Effects on cell and tissue processes:
- the compound analog results in decreased cell population proliferation, in Macrophages, Cell Line, Tumor (PMID 25239868)
- the compound inhibits the reaction [[TGFBI protein results in increased endothelial cell activation] which results in increased neutrophil activation], in Human Umbilical Vein Endothelial Cells (PMID 27887929)
- the compound inhibits the reaction [[[TGFBI protein results in increased endothelial cell activation] which results in increased neutrophil activation] which results in increased neutrophil migration], in Human Umbilical Vein Endothelial Cells (PMID 27887929)
- the compound inhibits the reaction [TGFBI protein results in increased leukocyte migration], in Peritoneal Cavity (PMID 27287417, 27887929)
- tin protoporphyrin IX inhibits the reaction [the compound analog inhibits the reaction [Lipopolysaccharides results in increased nitric oxide biosynthetic process]], in Macrophages, Cell Line, Tumor (PMID 25239868)
- the compound analog inhibits the reaction [Lipopolysaccharides results in increased nitric oxide biosynthetic process], in Macrophages, Cell Line, Tumor (PMID 25239868)
- the compound inhibits the reaction [TGFBI protein affects regulation of membrane permeability], in Peritoneal Cavity (PMID 27287417)
- the compound inhibits the reaction [TGFBI protein affects regulation of vascular permeability], in Peritoneum (PMID 27887929)

Compound: Triterpenes (MeSH D014315)
